Methadyl Acetate
Homo sapiens, Comparative Toxicogenomics Database, MeSH D008692

Interactions in context:
- Methadyl Acetate inhibits the reaction [KCNH2 protein results in increased transport of Thallium] (PMID 21158687)

Effects on cell and tissue processes:
- Methadyl Acetate results in increased xenobiotic metabolic process, in Myocytes, Cardiac, Cell Line (PMID 24021950)
- [Methadyl Acetate results in increased xenobiotic metabolic process] which results in increased hydroxylation of Terfenadine, in Myocytes, Cardiac, Cell Line (PMID 24021950)
